RANBP9 (Homo sapiens): relations recorded in Comparative Toxicogenomics Database
Gene-to-gene relations here were derived automatically, often by joining two papers through a shared chemical. They need not mean that one gene acts on the other.

RANBP9 has its expression controlled by NOG [PMID 27188386].
RANBP9 has its state changed by OGA.
RANBP9 is affected by 2,2',4,4'-Tetrabromodiphenyl ether [PMID 31675489]; 2,4-dibromophenyl 2,4,6-tribromophenyl ether [PMID 31675489]; 3,3',5,5'-tetrabromobisphenol A [PMID 31675489]; Arsenic Trioxide [PMID 20458559]; CGP 52608 [PMID 28238834]; FR900359 [PMID 37730182]; Lactic Acid [PMID 30851411]; Selenium [PMID 19244175]; Vitamin E [PMID 19244175]; aflatoxin B1 [PMID 19770486, 27153756]; all-trans-retinoic acid [PMID 23724009]; aristolochic acid A [PMID 33212167]; bisphenol A [PMID 21786754, 30903817, 31675489]; caffeine [PMID 35688186]; cisplatin [PMID 27594783]; cobalt dichloride [PMID 19320972, 19376846]; coumarin [PMID 35688186]; cyclosporin A [PMID 20106945, 25562108]; decabromodiphenyl ether [PMID 31675489]; dorsomorphin [PMID 27188386]; enzyme inhibitor [PMID 23301498]; hydrogen peroxide [PMID 23410634]; menadione [PMID 23410634]; methylmercury chloride [PMID 23179753, 26272509, 27188386]; tert-butyl hydroperoxide [PMID 23410634].
RANBP9 is affected by urethane [PMID 28818685]; valproic acid [PMID 29154799].
RANBP9 is in a complex with RORA.